A glycan

[Properties]
  Mass: 1127 (Cer)
  Composition: (Gal)2 (Glc)1 (GlcNAc)1 (LFuc)1 (Neu5Ac)1 (Cer)1

Name of this glycan: (Gal)2 (Glc)1 (GlcNAc)1 (LFuc)1 (Neu5Ac)1 (Cer)1
KEGG glycan G01437

[Cross-references]
  CCSD
  GlyTouCan: G70507DZ
  JCGGDB: JCGG-STR019595
  LipidBank: GSG1115
